lin-52
Drosophila melanogaster, DroID transcription factor to gene interactions

Targets from modENCODE-24-JAN-11 (2261):
128up, 14-3-3epsilon, 5PtaseI, a10, a6, AANATL4, Aasdh, Abl, Acat1, Acf, achi, Ack, Ack-like, ACOX1, Acox3, Acp98AB, Acph-1, Acsl, Act42A, ACXD, Acyp2, AdipoR, adp, Adsl, Adss,
Aduk, aft, Afti, AGO1, AGO2, Agpat4, AhcyL1, AIF, AIMP3, Akap200, akirin, Akt, alc, Ald1, Aldh-III, Alg1, Alg12, Alg13, Alg9, AlkB, Alp1, alpha-Man-IIb, alphaSnap, alphaTub84B, alphaTub84D,
Alr, AMPdeam, Amph, AMPKalpha, ana1, Ance, angel, Ankle2, anox, AnxB11, AnxB9, AP-1-2beta, AP-1gamma, Apc, aPKC, app, Aprt, Apt1, AQP, Arc42, ArfGAP1, Argk2, ari-1, ari-2, arm,
Arms, Arp2, Arp53D, Arp6, Arpc1, Arpc2, Arpc3A, Art1, Art7, Ask1, asp, Asph, asRNA:CR42254, Atac3, Atg13, Atg14, Atg16, Atg18b, Atg6, atl, Atox1, ATP8A, ATPsyndelta, ATPsynE, Atx2,
aus, aux, Axs, B4, babo, Bacc, baf, bai, Baldspot, bam, Bap60, BaraC, barr, baz, bbc, BBS1, bc10, bchs, BCL7-like, bdg, Bdp1, BEAF-32, beg, bel, ben,
Bet5, beta3GalTII, beta4GalNAcTA, beta4GalT7, betaCOP, Bgb, BI-1, bic, BigH1, bisc, Blos2, Blos4, blp, BNIP3, Boh2, Boot, bora, botv, BoYb, Br140, Bro, Brr2, Bruce, brv3, bs,
bsd, Bsg, BthD, btn, Btnd, Buffy, bwa, Bx, c(3)G, ca, CAH3, CAHbeta, cal1, Calr, Cam, Camp, cana, CanB2, Cap-D3, Cap-G, CASK, casp, Cbl, Ccdc114, CCDC53,
CCT1, CCT2, CCT3, CCT7, CD98hc, CDase, Cdc14, Cdc2rk, Cdc6, Cdk12, CDK2AP1, Cdk4, Cdk5alpha, Ced-12, CenB1A, Cep135, Cep97, cer, Cerk, cert, CG10011, CG10038, CG10137, CG10139, CG10165,
CG10171, CG10195, CG10209, CG10254, CG10265, CG10307, CG10324, CG10341, CG10418, CG10428, CG10444, CG10462, CG10492, CG10516, CG10561, CG10565, CG10581, CG10600, CG10616, CG10731, CG10802, CG10804, CG10853, CG10866, CG10874,
CG10898, CG10907, CG10916, CG10927, CG10931, CG10934, CG10949, CG10959, CG10979, CG11007, CG11030, CG11052, CG11089, CG11095, CG11110, CG11123, CG11125, CG11127, CG11134, CG11141, CG11149, CG1116, CG11178, CG11200, CG11257,
CG11279, CG11300, CG11333, CG11334, CG11342, CG11362, CG11396, CG11398, CG11403, CG11444, CG11454, CG11456, CG11562, CG11583, CG11586, CG11596, CG11658, CG11693, CG11696, CG11703, CG11737, CG11779, CG11788, CG11791, CG11808,
CG11906, CG11980, CG11983, CG12012, CG12024, CG12056, CG12096, CG12106, CG12112, CG12118, CG12121, CG12123, CG12128, CG12134, CG12182, CG12204, CG12219, CG12236, CG12253, CG12279, CG12288, CG12299, CG12320, CG12379, CG12391,
CG12499, CG12576, CG12698, CG12702, CG1271, CG12746, CG12766, CG12811, CG12818, CG12877, CG12883, CG12920, CG12945, CG12948, CG12974, CG12991, CG13014, CG13032, CG1307, CG13084, CG13088, CG13096, CG13123, CG13148, CG13151,
CG1316, CG13175, CG13177, CG13192, CG13319, CG13326, CG13365, CG13373, CG13398, CG1354, CG13560, CG13585, CG1360, CG13601, CG13609, CG13623, CG13625, CG13630, CG13748, CG13760, CG13771, CG13876, CG13893, CG13949, CG13970,
CG14079, CG14100, CG14130, CG14182, CG14207, CG14210, CG14220, CG14244, CG14252, CG14312, CG14339, CG14341, CG14414, CG14434, CG14480, CG14483, CG14488, CG14563, CG14610, CG1463, CG14646, CG14657, CG14671, CG14683, CG14693,
CG14696, CG14712, CG14715, CG14721, CG14757, CG14795, CG14860, CG14864, CG14879, CG14881, CG14883, CG14907, CG1492, CG14965, CG14966, CG14968, CG14969, CG14985, CG14990, CG14995, CG15019, CG15073, CG15111, CG15117, CG15118,
CG15120, CG15208, CG15213, CG15343, CG15347, CG15356, CG15362, CG15375, CG15404, CG1542, CG15432, CG15435, CG15445, CG15530, CG15533, CG15561, CG15601, CG15643, CG15701, CG15706, CG1571, CG15710, CG15715, CG15747, CG1578,
CG15814, CG1582, CG15824, CG15891, CG15892, CG15908, CG15912, CG15922, CG1598, CG1603, CG1622, CG1636, CG1637, CG1648, CG1663, CG16711, CG16753, CG16863, CG16868, CG16953, CG16964, CG16985, CG16986, CG16989, CG17019,
CG17065, CG17127, CG17141, CG17145, CG17186, CG17207, CG17219, CG17221, CG17230, CG17249, CG1737, CG17574, CG17612, CG17625, CG1764, CG17746, CG17834, CG17841, CG18004, CG18011, CG18081, CG18262, CG18335, CG18336, CG1847,
CG18508, CG18528, CG18549, CG18596, CG18731, CG1896, CG1902, CG1941, CG1943, CG1983, CG2017, CG2076, CG2116, CG2147, CG2162, CG2182, CG2186, CG2211, CG2218, CG2224, CG2258, CG2260, CG2310, CG2604, CG2656,
CG2685, CG2694, CG2701, CG2765, CG2767, CG2794, CG2852, CG2875, CG2887, CG2889, CG2924, CG2931, CG30001, CG30010, CG30020, CG30033, CG30091, CG30094, CG30096, CG30108, CG30109, CG30161, CG30195, CG30338, CG30379,
CG30380, CG30383, CG30389, CG30394, CG30423, CG30427, CG30467, CG30484, CG30503, CG31122, CG31125, CG31126, CG31141, CG31142, CG31211, CG31223, CG31229, CG31278, CG31365, CG31373, CG31381, CG31388, CG31441, CG31457, CG3149,
CG31493, CG31495, CG31516, CG31549, CG31626, CG3163, CG31636, CG3168, CG31688, CG31698, CG31729, CG31743, CG31751, CG31776, CG3184, CG31915, CG31922, CG31957, CG31974, CG32022, CG32069, CG32091, CG32100, CG32195, CG3223,
CG3225, CG32276, CG32278, CG32280, CG32281, CG32301, CG32344, CG32409, CG32436, CG32473, CG32485, CG3253, CG32533, CG32536, CG32554, CG32573, CG32599, CG32679, CG32706, CG32708, CG32767, CG32772, CG32795, CG32813, CG32832,
CG33017, CG3308, CG33090, CG33107, CG33111, CG33169, CG33170, CG33172, CG33203, CG33228, CG33229, CG33257, CG33474, CG33493, CG33523, CG3358, CG33632, CG33672, CG33679, CG33695, CG33774, CG33777, CG33792, CG33964, CG33969,
CG33981, CG33986, CG34012, CG34015, CG34033, CG3407, CG34133, CG34149, CG34159, CG34164, CG34194, CG34195, CG34199, CG3420, CG34200, CG34203, CG34229, CG34242, CG34288, CG34290, CG34296, CG34308, CG34313, CG34315, CG34355,
CG34376, CG34404, CG34423, CG3500, CG3505, CG3520, CG3534, CG3556, CG3589, CG3594, CG3631, CG3662, CG3663, CG3698, CG3719, CG3726, CG3744, CG3760, CG3808, CG3815, CG3847, CG3918, CG4025, CG4036, CG4041,
CG4045, CG4049, CG4069, CG4098, CG4210, CG42232, CG42238, CG42239, CG42245, CG4230, CG42306, CG42336, CG42340, CG42376, CG42445, CG42542, CG42615, CG42671, CG42699, CG4278, CG4282, CG43066, CG43367, CG4364, CG43897,
CG4456, CG44836, CG4497, CG4502, CG4554, CG4565, CG4594, CG4610, CG4615, CG4627, CG4678, CG4679, CG4806, CG4822, CG4853, CG4872, CG4896, CG4911, CG4942, CG4951, CG5004, CG5013, CG5021, CG5065, CG5068,
CG5080, CG5104, CG5114, CG5174, CG5180, CG5191, CG5250, CG5262, CG5273, CG5281, CG5290, CG5359, CG5377, CG5447, CG5455, CG5478, CG5498, CG5510, CG5521, CG5532, CG5555, CG5567, CG5592, CG5608, CG5653,
CG5664, CG5715, CG5742, CG5793, CG5823, CG5854, CG5934, CG5938, CG6000, CG6073, CG6083, CG6094, CG6171, CG6236, CG6321, CG6325, CG6340, CG6409, CG6418, CG6420, CG6511, CG6565, CG6574, CG6583, CG6607,
CG6621, CG6650, CG6654, CG6678, CG6689, CG6695, CG6700, CG6707, CG6712, CG6724, CG6726, CG6729, CG6766, CG6788, CG6791, CG6833, CG6845, CG6923, CG6927, CG6937, CG7006, CG7049, CG7137, CG7156, CG7272,
CG7275, CG7276, CG7289, CG7326, CG7341, CG7379, CG7407, CG7457, CG7483, CG7488, CG7506, CG7523, CG7546, CG7600, CG7639, CG7646, CG7650, CG7694, CG7724, CG7730, CG7741, CG7766, CG7772, CG7798, CG7800,
CG7824, CG7829, CG7840, CG7841, CG7878, CG7920, CG7945, CG7950, CG7963, CG7966, CG7987, CG7997, CG8001, CG8010, CG8042, CG8046, CG8064, CG8093, CG8128, CG8159, CG8173, CG8188, CG8191, CG8204, CG8209,
CG8230, CG8237, CG8243, CG8249, CG8272, CG8281, CG8319, CG8321, CG8326, CG8366, CG8389, CG8399, CG8401, CG8405, CG8435, CG8441, CG8460, CG8461, CG8475, CG8478, CG8507, CG8516, CG8520, CG8526, CG8531,
CG8545, CG8611, CG8613, CG8642, CG8675, CG8677, CG8679, CG8726, CG8728, CG8765, CG8768, CG8788, CG8834, CG8837, CG8858, CG8860, CG8861, CG8924, CG8950, CG9018, CG9084, CG9107, CG9114, CG9117, CG9150,
CG9154, CG9175, CG9240, CG9328, CG9344, CG9406, CG9410, CG9427, CG9467, CG9536, CG9577, CG9578, CG9581, CG9590, CG9609, CG9630, CG9646, CG9663, CG9706, CG9752, CG9799, CG9801, CG9839, CG9875, CG9902,
CG9921, CG9922, CG9933, CG9951, CG9967, CG9986, chb, Chchd3, CheA29a, CheB93a, chk, ChLD3, Cht2, CIAPIN1, cib, cin, Cirl, ck, CkIalpha, ckn, Cks30A, Cks85A, CLIP-190, CLS, clu,
cmet, Cmtr1, cn, cN-IIIB, cnir, cno, Cog1, cona, Cont, Coq2, Coq5, CoRest, coro, Cortactin, Cox11, COX4, COX5B, COX7AL, COX7AL2, Cp110, cpa, cpb, Cpr, Cpr65Ec, Cpsf6,
CR30374, crb, CrebB, Creld, crim, CRMP, crok, CROT, CSN3, CSN4, CSN5, CSN6, CSN7, CSN8, csw, CtsF, Cubn2, cue, Cul3, cup, cyc, CycA, CycB, CycB3, CycE,
CycT, Cyp1, cyp33, Cyp40, Cyp6u1, CysRS, cyst, Cyt-b5, D1, DAAM, Dab, dah, dao, Dap160, dare, Daxx, Dbp21E2, Dbp73D, Dci, Dcr-2, DCTN2-p50, DCTN4-p62, DCTN5-p25, Debcl, deltaCOP,
Der-1, Der-2, Dera, Desat1, Df31, Dgat2, Dgkepsilon, Dgp-1, dgt1, dgt6, Dh44, dhd, Dhfr, Dhit, Dhrs4, Diap1, Diedel, Dim1, dl, Dlc90F, Dlip3, Dlish, dmpd, dmrt93B, DnaJ-1,
dnd, Doa, dob, Dolk, dom, dop, dor, DPCoAC, Dph2, Dph4, Dph5, Dpit47, Dpm1, Dpm3, DppIII, dpr14, Drak, Drat, Drice, drk, drosha, Drp1, Drsl1, Drsl6, Dso2,
Dtd, dtn, DUBAI, dup, Dus4, dwg, Dyb, E(bx), E2f1, ea, eas, Eb1, Edem1, eEF1beta, Efa6, eff, Efr, egg, egh, egl, Ehbp1, eIF2A, eIF2alpha, eIF2Bdelta, eIF3c,
eIF3d1, eIF3f1, eIF3k, eIF4E1, eIF4G2, eIF4H1, Eip63E, Elys, EMC2A, EMC4, EMC7, emei, EMRE, EndoG, endos, ENGase, Enoph, ens, Ent1, Eogt, epsilonCOP, Ercc1, ergic53, Ero1L, Es2,
esc, escl, Ets97D, Exd2, Exo70, exu, ey, f, f-cup, fab1, Fam92, FANCI, Fancl, Fancm, FASN1, Fatp1, FBgn0000054, FBgn0000409, FBgn0013984, FBgn0019947, FBgn0019948, FBgn0021818, FBgn0022772, FBgn0026370, FBgn0028974,
FBgn0030170, FBgn0030294, FBgn0031308, FBgn0031821, FBgn0032340, FBgn0032361, FBgn0032679, FBgn0033356, FBgn0033466, FBgn0034496, FBgn0035002, FBgn0035195, FBgn0035416, FBgn0035707, FBgn0036125, FBgn0037636, FBgn0038035, FBgn0038220, FBgn0038421, FBgn0039177, FBgn0041203, FBgn0053092, FBgn0053199, FBgn0083984, FBgn0259234,
FBgn0259704, FBgn0259705, FBgn0259917, FBgn0260460, FBgn0261353, FBgn0261381, FBgn0261593, FBgn0261606, FBgn0262742, FBgn0265434, FBgn0267727, FBgn0267912, fbl, Fbl6, FBXO11, Fdx1, Fem-1, feo, Fign, FipoQ, Fit1, Fit2, Fkbp12, Flad1, FLASH,
flfl, fliI, fln, flw, Fmr1, Fnta, form3, Fpgs1, fra, fray, fs(1)N, fs(1)Yb, Fs(2)Ket, FucT6, fwd, fz4, fzr, g, GABPI, Galk, galla-1, galla-2, Galphai, gammaCOP, gammaTub37C,
Gasz, Gbeta5, Gbeta76C, Gclm, Gcn2, Gdap1, Gdap2, gdl, gdl-ORF39, Gem2, gfzf, Gga, gig, GILT2, Gint3, Gk1, Gk2, Gle1, glu, Glys, Gmap, GNBP3, gny, goe, Golgin84,
Gpdh1, gpp, Gr5a, Gr63a, Gr97a, GramD1B, Grip163, Grip75, gro, grp, Grp170, GstE13, GstE14, GstO1, GstO2, GstT1, GstT2, gwl, GXIVsPLA2, gzl, H, Hacd2, Hacl, hang, hay,
HDAC6, hdm, HEATR2, hebe, HemK1, Hen1, heph, her, HERC2, Herp, Hexim, Hgsnat, Hip1, Hira, hiw, HLH4C, Hmbs, Hml, Hmt-1, Hmt4-20, hng2, HnRNP-K, hop, Hou, how,
HP4, Hph, hpo, Hr39, Hrb27C, hrg, Hrs, Hsc70-3, Hsc70-5, Hsdl2, Hsp22, Hsp60A, Hsp67Bc, Hsp83, HSPC300, htt, hyd, Ice2, icln, ida, Ide, Idh, Idh3a, if, IFT52,
IKKbeta, IleRS-m, Ilp5, inaE, inc, Incenp, indra, IntS12, IntS14, IntS6, IntS8, Invadolysin, Ipk1, Ipp, Ir60e, Irc, Irk3, Irp-1B, Ist1, Iswi, Itgbn, Itpr, jagn, jar, Jasper,
JhI-21, jigr1, jing, JMJD4, Jon65Ai, Jra, jumu, jvl, kappaB-Ras, Karybeta3, Kdm2, Kdm5, kdn, Keap1, Kebab, kermit, key, Khc, Khc-73, kibra, Klp10A, Klp3A, Klp67A, Klp68D, Kmn1,
Kots, Kpc1, Kpc2, Kr-h2, krimp, ksh, kst, kto, Ku80, kuk, kuz, Kyat, l(1)G0289, l(2)09851, l(2)dtl, l(2)k01209, l(2)k10201, l(2)SH0834, l(3)05822, l(3)73Ah, l(3)L1231, l(3)mbt, l(3)neo43, l(3)psg2, Lac,
Lamtor1, Lamtor4, LanB1, LanB2, Lap1, Larp4B, Las, Lasp, Lcp9, Ldaf1, ldbr, Leash, lectin-22C, lectin-24Db, Lerp, lin, Lint-O, Lis-1, Lk6, lmgA, lmgB, Lmpt, lncRNA:CR32368, lncRNA:CR42862, Lnk,
Lnpk, loco, lok, loqs, LPCAT, lqf, Lrch, Lrr47, Lrrk, Lsd-1, LTV1, lute, lwr, Lztr1, mAcon1, mad2, maf-S, MAGE, Magi, MagR, magu, mahe, mahj, Manf, MAPk-Ak2,
Mapmodulin, Marf, mars, Mat1, Mbs, mbt, Mccc1, Mcm5, Mcm7, Mco4, MCPH1, Mcr, MCU, mdu, mdy, MED15, MED22, Mef2, mEFTu1, mei-38, meigo, Mekk1, Meltrin, MEP-1, Mesh1,
MESR6, Mettl2, Mettl4, MFS15, MFS16, Mgat1, mge, mh, Mi-2, mia, MICU3, milt, Mink, mip120, mip130, Mipp2, Miro, Mkrn1, Mks1, mld, Mlf, Mlh1, mnb, Mnn1, Moe,
mora, Mov10, Mps1, mre11, MRG15, mrj, mRpL1, mRpL14, mRpL18, mRpL22, mRpL27, mRpL30, mRpL40, mRpL41, mRpL45, mRpL9, mRpS14, mRpS17, mRpS30, mRpS33, mRpS35, mRRF1, mrt, msd1, msd5,
msl-3, msps, Mst36Fa, Mst85C, Mt2, mTerf3, mtgo, mthl14, mthl2, mthl7, mtm, Mtmr6, mTor, MTPAP, Mtr3, mtsh, mTTF, mud, Mul1, mus301, muskelin, Mvk, Mvl, Myb, Mybbp1A,
myd, Myo31DF, Myo61F, Myt1, N, Naa15-16, Naa35, Naa40, Nacalpha, nAChRbeta3, Nadk1a, Nadk1b, Nadk2, Nagk, nanos, NANS, Naprt, Nasp, NAT1, Naus, Naxd, Nca, ncd, Nct, ND-13B,
ND-19, ND-ACP, ND-B12, ND-B14.5A, ND-B14.5B, ND-B15, ND-B18, ND-B8, Ndc1, Ndc80, NdufV3, Neb-cGP, Nemp, Nep1, Nep7, Nepl8, nesd, Nf-YB, Nf1, Nhe1, Nhe3, NHP2, ninaG, Nipsnap, NitFhit,
NKAIN, Nmdmc, nmdyn-D7, Nnf1a, Nnf1b, Nnk, nocte, nod, nom, nonA-l, nonC, Nop60B, not, Not1, NP15.6, Npc2e, Npl4, Nrd1, Nrg, nrv2, Ns3, Nsf2, nsl1, Nt5b, Nt5c,
Ntf-2, Ntf-2r, Nthl1, Nuak, nudE, nuf, Nuf2, Nup107, Nup188, Nup35, Nup54, Nup62, nxf2, oaf, obe, Obp28a, Obp47b, Obp93a, Oda, Oga, Ogdh, ohgt, Opbp, opm, Or46a,
Or67b, Orai, Orc2, Orc3, Orc5, Os-C, osa, Osbp, Oseg1, Oseg6, OstDelta, ouib, ovo, ox, Oxp, p24-1, P32, p47, p53, P58IPK, P5CDh1, Paf-AHalpha, pain, Paip2, papi,
par-6, Parg, pasi2, Pask, Past1, Patj, Patsas, pbl, Pcd, PCID2, Pcmt, Pdha, Pdk, Pdp, Pdrg1, Pex19, Pex2, Pez, Pfdn1, Pfdn5, Pfk, Pfrx, Pgant3, Pgant4, Pgant6,
PGAP5, Pgd, Pgi, PGRP-LD, PGS1, PH4alphaEFB, Phae1, Phb1, phr, Phs, phtf, Pi3K21B, Pi3K68D, Pi3K92E, Pi4KIIalpha, Pi4KIIIalpha, pic, Pif1, PIG-A, PIG-H, PIG-O, PIG-T, PIG-Wa, PIG-Wb, PIG-X,
pigeon, pigs, Pink1, Pino, pins, pippin, Pisd, pit, pita, piwi, Pka-C3, Pka-R2, Pkc98E, Plap, Plc21C, PLCXD, Plekhm1, Pli, Plp, plu, Plzf, Pmi, Pmm2, Pmvk, PNKP,
Poc1, Pof, PolA1, PolE1, PolE2, PolG1, PolI, polo, Polr1B, Polr2F, Polr2L, Polr2M, PolrMT, polybromo, Pop5, porin, Pp1-87B, Pp2A-29B, Ppcs, PpD3, ppl, PPP4R2r, Ppt2, PpV, prel,
Prim1, Prim2, Prip, promL, Prosap, Prosbeta1, Prosbeta2R2, Prosbeta6, Prp3, Prp8, Prtl99C, prtp, Prx3, Prx4, Psa, Psf1, Psf2, Psf3, Psi, PSMG1, psq, Pstk, pths, PTP-ER, Ptp10D,
Ptp99A, Ptpmeg, puc, pug, Pur-alpha, Pvr, px, Pxt, pyx, pzg, qtc, r, r-l, r2d2, Rab19, Rab23, Rab27, Rab32, Rab35, Rab39, Rab4, Rab6, Rad1, Rad17, Rad51D,
Rae1, Raf, Ranbp21, RanBPM, raptor, RasGAP1, raskol, Rassf, Ravus, Rbcn-3B, Rbf, Rbm13, Rcc1, Rcd2, Reepl1, Reg-2, Regnase-1, regucalcin, Remo, rempA, Rep, REPTOR, retn, RfC3, RfC4,
RFeSP, Rfx, rg, rgr, Rh4, Rh5, Rheb, RhoBTB, RhoGAP54D, RhoGAPp190, RhoGEF3, Ric, Rif1, rig, Rilpl, Rip11, Rlip, RluA-2, Rme-8, Rnb, RNF220, rnh1, robo1, Roc2, Roe1,
rogdi, roh, row, RpL13A, RpL23A, RpL30, RpL36, RpL37-1, RpL41, RpL6, RpL7-like, Rpn1, Rpn11, Rpn12, Rpp14a, Rpp14b, RpS11, RpS15Aa, RpS18, RpS19b, RpS29, RpS30, RpS4, Rpt1, Rpt3R,
Rrp42, Rrp46, RtcB, Rtel1, Rtnl2, rudhira, rump, rush, RYBP, S2P, Sam-S, Sap30, Sap47, Sar1, Sara, Sas-4, sba, Sbf, sbm, Sc2, SCaMC, SCAP, Sce, scf, Scm,
scra, Scsalpha1, ScsbetaA, ScsbetaG, Sdc, SdhA, Sdhaf3, SdhB, Sec24AB, Sec31, Sec61alpha, Sec71, Sec8, Secp43, sel, Septin4, SERCA, SerRS-m, Setx, Sf3a1, Sf3b2, Sfp24F, sgg, Sgt1, Shawn,
shg, shi, Shmt, shu, sicily, sigmar, Sil1, Sin3A, sip1, Sirup, siz, SkpA, SkpB, sky, sle, Slh, sli, SLIRP1, sll, slmb, slpr, Slu7, slv, SMC2, SmD3,
SmF, Smg5, Smg6, Smn, Smyd4-4, Smyd5, SmydA-3, sn, SNF4Agamma, sni, Snm1, Snx1, Snx17, Snx27, snz, Socs16D, Socs36E, Sod2, sofe, sotv, spas, Spase22-23, Spase25, Spc105R, spdi,
SpdS, Spec2, spg, Spg7, spidey, spin, spn-A, Spp, Spps, Spred, Spt, Spt-I, Spt20, spt4, Spt7, Sptz, sqh, squ, Sras, SrpRalpha, SrpRbeta, Srrm1, srw, Srx, Ssadh,
Sse, ssp3, Ssu72, sta, stai, Start1, stas, Stat92E, stc, stck, Stim, Sting, strat, Strn-Mlck, Strump, Su(dx), Su(H), Su(Tpl), Su(var)2-10, Su(var)3-3, Su(var)3-7, su(w[a]), sub, subdued, superdeath,
sut1, Svil, svr, swa, sws, Sws1, Synd, Syngr, Synj, Syx16, Syx6, Syx7, T3dh, tacc, Taf13, TAF1B, Taf4, Taf9, Tailor, Tango10, Tango5, Tango9, tank, tant, Tao,
tapas, Taz, TBC1D23, TBC1D5, Tbc1d8-9, Tbca, Tbcc, Tbce, Tbp, Tdg, tef, tej, tex, TfIIA-S, TfIIEbeta, TfIIFbeta, TfIIS, tgo, tHMG1, tHMG2, thoc6, thr, ThrRS, Tim8, Tim9b,
timeout, tinc, Tis11, tko, Tm1, TM4SF, TM9SF2, TM9SF3, TM9SF4, TMEM216, Tmem43, Tmhs, tmod, toc, tok, Tom40, Tom7, Top3alpha, tor, tos, Tpc1, Tps1, tra, TRAM, trbl,
Trc8, Tre1, Trf4-1, Trissin, Trpgamma, Trs31, trx, Trxr1, TrxT, Ts, Tsen15, Tsen54, Tsf2, TSG101, Tsp26A, Tsp42Ed, Tsp42Ee, Tsp97E, Tspo, Tsr1, Tti1, TTLL15, TTLL4B, ttv, tty,
tum, tun, twr, tws, TyrRS-m, tzn, U2A, Uba1, Uba3, Uba5, Ubc2, Ubc4, UbcE2H, Ube3a, Ube4A, Ubi-p63E, Uck, udt, Ufc1, Ufd1, Ufl1, Ufsp1, Ugt35D1, unc, unc-119,
uncNacbeta, unk, Upf2, UQCR-14, UQCR-6.4, Urm1, Usf, Usp1, Usp10, Usp15-31, Usp47, Uxs, uzip, Vago, ValRS-m, Vamp7, Vang, vap, vari, Veneno, vers, Vha100-1, Vha100-2, Vha14-1, Vha16-5,
Vha68-1, VhaAC39-2, VhaM9.7-a, VhaM9.7-c, VhaPPA1-1, Vinc, vito, vls, Vml, Vps15, Vps16B, Vps25, Vps28, Vps37B, Vps4, Vps50, Vps53, Vsp37A, Vti1a, wapl, wash, WASp, wcd, wdb, Wdr33,
Wdr59, Wdr81, wds, Wee1, wek, wge, wgn, wkd, Wnk, woc, wol, Wsck, Wwox, X11L, x16, Xbp1, Yip1d1, Ykt6, Yod1, Ypel, yps, Ythdf, Z600, zetaCOP, zf30C,
Zip48C, Zip88E, Zip99C, Ziz, Zmynd8, Zn72D, ZnT63C, ZnT77C, zpg, Zw10, Zwilch
